Reaction: UDP (MNXM1102128) + H(+) (MNXM1) + alpha-D-Man-(1->3)-[alpha-D-GlcNAc-(1->2)]-alpha-D-Man-(1->2)-alpha-D-Man-(1->2)-D-Man (MNXM3905) = UDP-N-acetyl-alpha-D-glucosamine (MNXM1104529) + alpha-D-Man-(1->3)-alpha-D-Man-(1->2)-alpha-D-Man-(1->2)-D-Man (MNXM3906)
Mass and charge balanced.

The same reaction in each source database:
- KEGG: UDP-N-acetyl-alpha-D-glucosamine + 1,3-alpha-D-Mannosyl-1,2-alpha-D-mannosyl-1,2-alpha-D-mannosyl-D-mannose <=> UDP + 1,3-alpha-D-Mannosyl-(1,2-N-acetyl-alpha-D-glucosaminyl)-1,2-alpha-D-mannosyl-1,2-alpha-D-mannosyl-D-mannose
- MetaCyc: UDP-N-acetyl-alpha-D-glucosamine + alpha-D-Man-(1->3)-alpha-D-Man-(1->2)-alpha-D-Man-(1->2)-D-Man = alpha-D-Man-(1->3)-[alpha-D-GlcNAc-(1->2)]-alpha-D-Man-(1->2)-alpha-D-Man-(1->2)-D-Man + UDP + H+
- Rhea: alpha-D-Man-(1->3)-alpha-D-Man-(1->2)-alpha-D-Man-(1->2)-D-Man + UDP-N-acetyl-alpha-D-glucosamine = alpha-D-Man-(1->3)-[alpha-D-GlcNAc-(1->2)]-alpha-D-Man-(1->2)-alpha-D-Man-(1->2)-D-Man + UDP + H(+)
- ModelSEED: UDP-N-acetylglucosamine + 1,3-alpha-D-Mannosyl-1,2-alpha-D-mannosyl-1,2-alpha-D-mannosyl-D- mannose = UDP + 1,3-alpha-D-Mannosyl-(1,2-N-acetyl-alpha-D-glucosaminyl)-1,2-alpha- D-mannosyl-1,2-alpha-D-mannosyl-D-mannose
- ModelSEED: UDP-N-acetylglucosamine + 1,3-alpha-D-Mannosyl-1,2-alpha-D-mannosyl-1,2-alpha-D-mannosyl-D- mannose = UDP + 1,3-alpha-D-mannosyl-1,2-(N-acetyl-alpha-D-glucosaminyl-alpha-D-mannosyl)-1,2-alpha-D-mannosyl-D-mannose

Names: UDP-N-acetyl-D-glucosamine:mannotetraose alpha-N-acetyl-D-glucosaminyltransferase; R04619; UDP-N-acetyl-D-glucosamine:mannotetraose; alpha-N-acetyl-D-glucosaminyltransferase; alpha-N-acetylglucosaminyltransferase; 2.4.1.138-RXN.c; UDP-N-acetyl-D-glucosamine:alpha-D-mannosyl-(1->3)-alpha-D-mannosyl-(1->2)-alpha-D-mannosyl-(1->2)-D-mannose alpha-N-acetyl-D-glucosaminyltransferase; mannotetraose 2-alpha-N-acetylglucosaminyltransferase; uridine diphosphoacetylglucosamine mannoside alpha1->2-alphacetylglucosaminyltransferase
EC numbers: 2.4.1.138 (mannotetraose 2-alpha-N-acetylglucosaminyltransferase)
Source identifiers: KEGG R04619, MetaCyc 2.4.1.138-RXN, Rhea 13705, ModelSEED rxn03166, ModelSEED rxn17517
MetaNetX MNXR148843
